Tryptophan metabolism in Acinetobacter baumannii AYE
Subsystem of iCN718, a genome-scale metabolic model of Acinetobacter baumannii AYE. It holds 11 reactions and 18 genes.

1. Indole 3 pyruvate decarboxylase, EC 4.1.1.74, 4.1.1.43
   H+ + Indolepyruvate C11H8NO3 <=> CO2 + Indole 3 acetaldehyde C10H9NO  (cytosol)
   Genes: ABAYE_RS05605

2. Aldehyde dehydrogenase (indole-3-acetaldehyde, NAD), EC 1.2.1.3
   H2O + Indole 3 acetaldehyde C10H9NO + NAD+ => 2 H+ + Indole 3 acetate C10H8NO2 + NADH  (cytosol)
   Genes: ABAYE_RS05595 or ABAYE_RS07685 or ABAYE_RS11785 or ABAYE_RS14150

3. Amidase, EC 3.5.1.4
   H2O + Indole 3 acetamide C10H10N2O <=> Indole 3 acetate C10H8NO2 + Ammonium  (cytosol)
   Genes: ABAYE_RS08820 or ABAYE_RS12205

4. Aldehyde dehydrogenase  indole 3 acetaldehyde  NADP, EC 1.2.1.5
   H2O + Indole 3 acetaldehyde C10H9NO + NADP+ => 2 H+ + Indole 3 acetate C10H8NO2 + NADPH  (cytosol)
   Genes: ABAYE_RS05595 or ABAYE_RS07685 or ABAYE_RS11785 or ABAYE_RS14150

5. Tryptophanyl-tRNA synthetase, EC 6.1.1.2
   ATP C10H12N5O13P3 + TRNA(Trp) + L-Tryptophan => AMP C10H12N5O7P + Diphosphate + L-Tryptophanyl-tRNA(Trp)  (cytosol)
   Genes: ABAYE_RS04470

6. L-Formylkynurenine hydrolase, EC 3.7.1.3
   L Formylkynurenine C11H12N2O4 + H2O <=> L-Alanine + H+ + N-Formylanthranilate  (cytosol)
   Genes: ABAYE_RS08330

7. Kynureninase, EC 3.7.1.3
   L Kynurenine C10H12N2O3 + H2O <=> L-Alanine + Anthranilate + H+  (cytosol)
   Genes: ABAYE_RS08330

8. 3 Hydroxy L kynurenine hydrolase, EC 3.7.1.3
   H2O + 3 Hydroxy L kynurenine C10H12N2O4 <=> 3 Hydroxyanthranilate C7H7NO3 + L-Alanine  (cytosol)
   Genes: ABAYE_RS08330

9. CTLSE
   2 3 Hydroxyanthranilate C7H7NO3 + 2 O2 => Cinnavalinante + 2 Hydrogen peroxide  (cytosol)
   Genes: ABAYE_RS11495 or ABAYE_RS11825 or ABAYE_RS16730

10. ODH2E
   2 Oxoadipate + CoA + NAD+ => CO2 + Glutaryl-CoA mitochondria + NADH  (cytosol)
   Genes: ABAYE_RS04435

11. MTFF
   5-Methyltetrahydrofolate + 3-(2-Aminoethyl)-1H-indol-5-ol <=> 5-Formyltetrahydrofolate + H2O + 5-MeOT  (cytosol)
   Genes: ABAYE_RS03665 or ABAYE_RS12465 or ABAYE_RS12870 or ABAYE_RS13845 or ABAYE_RS14315

Genes: ABAYE_RS05605, ABAYE_RS04470, ABAYE_RS08820, ABAYE_RS12205, ABAYE_RS08330, ABAYE_RS04435, ABAYE_RS11495, ABAYE_RS11825, ABAYE_RS16730, ABAYE_RS05595, ABAYE_RS07685, ABAYE_RS11785, ABAYE_RS14150, ABAYE_RS03665, ABAYE_RS12465, ABAYE_RS12870, ABAYE_RS13845, ABAYE_RS14315